eIF2B subunits complex (eIF2B subunits complex [cytosol])
Signalling relations curated in SPIKE. Organism: Homo sapiens.
Generated from Reactome eIF2B_subunits_complex__cytosol_1

- Complex with members: EIF2B5, EIF2B4, EIF2B2, EIF2B3, EIF2B1